One lipid class (a kind of Isogloboside iGb3Cer), from SwissLipids.
SMILES: [C@H]([C@@H](/C=C/CCCCCCCCCCCCC)O)(NC(=O)*)CO[C@@H]1O[C@@H]([C@@H](O[C@H]2[C@@H]([C@@H](O[C@@H]3[C@@H]([C@H]([C@@H](O)[C@H](O3)CO)O)O)[C@H]([C@@H](CO)O2)O)O)[C@@H]([C@H]1O)O)CO

Together, these records describe Isogloboside iGb3Cer (d18:1(4E)).